A logical model (Homo sapiens)

- TRAF2: level 1 if path_0_sa119 = 1 and path_0_csa6 = 1; otherwise 0
   inputs: TRAF2 (activates), TRAF2:ERN1_complex (activates)
   PMID 23850759
- DDIT3_phosphorylated: level 1 if path_0_sa629 = 1 and path_0_sa620 = 1 or path_0_sa629 = 1 and path_0_sa620 = 1; otherwise 0
   inputs: DDIT3 (activates), MAPK14_phosphorylated (activates)
   PMID 26137585, PMID 23850759, PMID 23430059, PMID 26137585, PMID 23850759, PMID 23430059
- DDIT3: level 1 if path_0_sa71 = 1; otherwise 0
   inputs: DDIT3_rna (activates)
   PMID 26137585, PMID 23850759, PMID 17991856
- mitochondrial_space_calcium_space_ion_space_transmembrane_space_transport_phenotype: level 1 if path_1_csa6 = 1; otherwise 0
   inputs: Mitochondrial_space_calcium_space_uniporter_space_complex_complex (activates)
   PMID 24231807
   The mitochondrial calcium uniporter is a highly selective channel that moves calcium ions across mitochondrial inner membrane (PMID:24231807).
- HYOU1_rna: level 1 if path_0_sa605 = 1 and path_0_sa65 = 1; otherwise 0
   inputs: HYOU1_gene (activates), ATF6_nucleus (activates)
   PMID 18360008
- ERO1A_endoplasmic_space_reticulum: level 1 if path_0_sa121 = 1; otherwise 0
   inputs: ERO1A_cell (activates)
   PMID 23850759
- ATF4_rna: level 1 if path_0_sa105 = 1 and path_0_csa33 = 1; otherwise 0
   inputs: ATF4_gene (activates), EIF2-P:GDP_complex (activates)
   PMID 23850759, PMID 15277680
- MAP3K4_phosphorylated: level 1 if path_0_sa144 = 1 and path_0_sa146 = 1; otherwise 0
   inputs: MAP3K4 (activates), CDK5 (activates)
   PMID 23850759
- Ca2+_ion_mitochondrion: level 1 if (path_1_csa2 = 1 or path_1_csa2 = 1 or path_1_csa14 = 1) and path_0_sa163 = 1; otherwise 0
   inputs: Ca2+_ion_endoplasmic_space_reticulum (activates), ITPR3:HSPA9:VDAC1_complex (activates), SIGMAR1:ITPR3_complex (activates)
   PMID 30590907, PMID 30590033
   GRP75 (=HSPA9) localizes in mitochondria-associated membranes (MAMs) and acts as a bridging molecule between the two organelles by assembling the IP3R-GRP75-VDAC complex, which is involved in the transport of Ca2+ from the endoplasmic reticulum (ER) to mitochondria (PMID:30590033).
- cleaved~CASP4: level 1 if path_0_sa594 = 1 and path_0_csa56 = 1; otherwise 0
   inputs: CASP4 (activates), CAPN1:Ca2+_complex (activates)
   PMID 18955970, PMID 19931333, PMID 24373849
- XBP1: level 1 if path_0_sa206 = 1; otherwise 0
   inputs: XBP1_rna (activates)
   PMID 23850759, PMID 26587781, PMID 23430059
- PPP1R15A: level 1 if path_0_sa108 = 1; otherwise 0
   inputs: PPP1R15A_rna (activates)
   PMID 23850759
- high_space_Ca2+space_cytosolic_space_concentration_phenotype: level 1 if path_0_sa164 = 1 or path_0_sa132 = 1; otherwise 0
   inputs: Ca2+_ion_cell (activates), release_space_of_space_ER_space_Ca2+_phenotype (activates)
   PMID 18955970, PMID 23850759
- ATF6_endoplasmic_space_reticulum: level 1 if path_0_csa1 = 1 and path_0_sa203 = 1; otherwise 0
   inputs: ATF6:HSPA5_complex (activates), Unfolded_space_protein (activates)
   PMID 23850759, PMID 17090218
- pulmonary_space_fibrosis_phenotype: level 1 if path_1_sa145 = 0; otherwise 0
   inputs: ACE2 (inhibits)
   PMID 18441099
   Angiotensin converting enzyme-2 (ACE2) is protective but mRNA and activity are severely downregulated in both human and experimental lung fibrosis, suggesting that ACE-2 protects against lung fibrogenesis by limiting the local accumulation of the profibrotic peptide ANG II (PMID:18441099).
- DNAJC3: level 1 if path_0_sa517 = 1; otherwise 0
   inputs: DNAJC3_rna (activates)
   PMID 12601012, PMID 18360008
- endoplasmic_space_reticulum_space_organization_phenotype: level 1 if path_1_sa98 = 1; otherwise 0
   inputs: MFN2_endoplasmic_space_reticulum (activates)
   PMID 19052620
   MFN2 regulates shape of the ER and tethers it to mitochondria, by engaging in homo- and hetero-complexes comprising MFN2 at the ER and MFN2 or MFN1 on mitochondria (PMID:19052620).
- PPP1R15A_rna: level 1 if (path_0_sa104 = 1 or path_0_sa629 = 1) and path_0_sa109 = 1; otherwise 0
   inputs: PPP1R15A_gene (activates), ATF4 (activates), DDIT3 (activates)
   PMID 23850759, PMID 26584763
- ER_space_stress_phenotype: level 1 if path_1_sa145 = 0 or path_1_sa98 = 1 or path_1_sa86 = 0; otherwise 0
   inputs: ACE2 (inhibits), MFN2_endoplasmic_space_reticulum (activates), SIGMAR1_mitochondria-associated_space_endoplasmic_space_reticulum_space_membrane (inhibits)
   PMID 31775868, PMID 30604460, PMID 22511781, PMID 17981125
   Activation of ACE2 can ameliorate ER stress and mitochondrial function, which slightly accompanied by reduced TG content and down-regulated the expression of skeletal muscle lipogenic proteins in the db/db mice (PMID:31775868). Activation of ACE2 can ameliorate ER stress, accompanied by decreased TG (triglyceride) content, increased intracellular glycogen, and downregulated expression of hepatic lipogenic proteins and enzymes for gluconeogenesis in thapsigargin/palmitic acid-induced hepatocytes (PMID:30604460) Mfn2 is a regulator of the ER stress response. It is shown that it is selectively up
- ERO1A_rna: level 1 if (path_0_sa65 = 1 or path_0_sa629 = 1) and path_0_sa122 = 1; otherwise 0
   inputs: ERO1A_gene (activates), ATF6_nucleus (activates), DDIT3 (activates)
   PMID 23850759, PMID 25387528
- HYOU1: level 1 if path_0_sa604 = 1; otherwise 0
   inputs: HYOU1_rna (activates)
   PMID 18360008
- GTP_simple_molecule: level 1 if path_0_csa8 = 1 and path_0_sa103 = 1; otherwise 0
   inputs: Ternary_space_Complex_complex (activates), GDP_simple_molecule (activates)
   PMID 23850759
- accumulation_space_of_space_misfolded_space_protein_space_in_space_ER_phenotype: level 1 if path_0_sa203 = 1 or path_0_sa37 = 1; otherwise 0
   inputs: Unfolded_space_protein (activates), ERAD_phenotype (activates)
   PMID 23850759, PMID 23850759
- ATF6_Golgi_space_apparatus: level 1 if path_0_sa3 = 1 and path_0_sa58 = 1 and path_0_sa15 = 0 or path_0_sa57 = 1 and path_0_sa61 = 1 or path_0_sa57 = 1 and path_0_sa60 = 1; otherwise 0
   inputs: ATF6_endoplasmic_space_reticulum (activates), ER_space_Stress_phenotype (activates), retrograde_space_transport_space_from_space_ER_space_to_space_cytosol_phenotype (inhibits), ATF6_Golgi_space_apparatus (activates), MBTPS2 (activates), MBTPS1 (activates)
   PMID 17991856, PMID 26587781, PMID 18360008, PMID 23850759, PMID 17991856, PMID 26587781
- protein_space_ubiquitination_space_and_space_destruction_phenotype: level 1 if path_0_sa15 = 1; otherwise 0
   inputs: retrograde_space_transport_space_from_space_ER_space_to_space_cytosol_phenotype (activates)
   PMID 23850759
- Ca2+space_cytosolic_space_concentration_phenotype: level 1 if path_1_sa146 = 0 or path_1_sa147 = 0; otherwise 0
   inputs: RMDN3 (inhibits), VAPB (inhibits)
   PMID 28132811, PMID 28132811
   Transfection of VAPB or PTPIP51 both induced significant increases in mitochondrial and corresponding decreases in cytosolic Ca2+ levels in these experiments. These results complement previous studies that show that siRNA knockdown of VAPB or PTPIP51 reduce mitochondrial and increase cytosolic Ca2+ levels following IP3-receptor-mediated Ca2+ release (PMID:28132811) Transfection of VAPB or PTPIP51 both induced significant increases in mitochondrial and corresponding decreases in cytosolic Ca2+ levels in these experiments. These results complement previous studies that show that siRNA knockdown
- ER_space_Stress_phenotype: level 1 if path_0_sa336 = 1; otherwise 0
   inputs: accumulation_space_of_space_misfolded_space_protein_space_in_space_ER_phenotype (activates)
   PMID 23850759
- cleaved~CASP3: level 1 if path_0_sa596 = 1 and path_0_sa595 = 1; otherwise 0
   inputs: CASP3 (activates), cleaved~CASP4 (activates)
   PMID 18955970, PMID 19931333, PMID 24373849
- TRIB3_rna: level 1 if path_0_sa484 = 1 and path_0_sa629 = 1; otherwise 0
   inputs: TRIB3_gene (activates), DDIT3 (activates)
   PMID 23430059, PMID 18940792
- Apoptosis_phenotype_endoplasmic_space_reticulum: level 1 if path_1_sa86 = 0 or path_1_sa69 = 1 or path_1_sa98 = 1; otherwise 0
   inputs: SIGMAR1_mitochondria-associated_space_endoplasmic_space_reticulum_space_membrane (inhibits), ER_space_stress_phenotype (activates), MFN2_endoplasmic_space_reticulum (activates)
   PMID 17981125, PMID 22511781, PMID 19052620
   Increasing Sig-1Rs in cells counteracts ER stress response, whereas decreasing them enhances apoptosis (PMID:17981125). Genetic ablation of Mfn2 in mouse embryonic fibroblasts amplified ER stress and exacerbated ER stress-induced apoptosis. If ER stress is unresolved, apoptosis is triggered (PMID:22511781). Overexpression of MFN2 induces apoptosis, perhaps by excessive ER–mitochondria tethering and Ca2+ transfer (PMID:19052620).
- TRIB3: level 1 if path_0_sa485 = 1; otherwise 0
   inputs: TRIB3_rna (activates)
   PMID 23430059
- EIF2S1: level 1 if (path_0_sa107 = 1 or path_0_sa290 = 1) and path_0_sa87 = 1; otherwise 0
   inputs: EIF2S1_phosphorylated (activates), PPP1R15A (activates), EIF2AK1 (activates)
   PMID 23850759, PMID 12667446, PMID 12601012
- p20: level 1 if path_1_sa156 = 1 and path_1_sa110 = 1 and path_1_sa3 = 0; otherwise 0
   inputs: BCAP31 (activates), PACS2_endoplasmic_space_reticulum (inhibits), Apoptosis_phenotype_endoplasmic_space_reticulum (activates)
   PMID 15692567
   Depletion of PACS-2 induced cleavage of BAP31 to p20, similar to the process observed during apoptosis (PMDI:15692567).
- unfolded_space_protein_space_response_space_(UPR)_phenotype: level 1 if path_1_sa166 = 1 or path_1_sa98 = 1 or path_1_sa69 = 1; otherwise 0
   inputs: p20 (activates), MFN2_endoplasmic_space_reticulum (activates), ER_space_stress_phenotype (activates)
   PMID 15692567, PMID 22511781, PMID 22511781
   The finding that the UPR induced by PACS-2 depletion could be prevented by expression of a caspase-resistant crBAP31 demonstrates that this UPR is a direct result of the p20-mediated uncoupling of the fragmented mitochondria from the ER (PMID:15692567) Mfn2 is a regulator of the ER stress response. It is shown that it is selectively up-regulated in response to ER stress, whereas other mitochondrial shaping proteins are not. Furthermore, it is shown that Mfn2 is essential for an appropriate elaboration of the UPR and ER homeostasis (PMID:22511781). ER stress activates complex cytoplasmic and nu
- BID_phosphorylated: level 1 if path_0_sa435 = 1 and path_0_sa41 = 1; otherwise 0
   inputs: BID (activates), MAPK8_phosphorylated (activates)
   PMID 23430059, PMID 11583631
- Ca2+space_mitochondrial_space_concentration_phenotype: level 1 if path_1_sa147 = 1 or path_1_sa146 = 1 or path_1_sa158 = 1; otherwise 0
   inputs: VAPB (activates), RMDN3 (activates), FIS1 (activates)
   PMID 28132811, PMID 28132811, PMID 9606, PMID 21183955
   Transfection of VAPB or PTPIP51 both induced significant increases in mitochondrial and corresponding decreases in cytosolic Ca2+ levels in these experiments. These results complement previous studies that show that siRNA knockdown of VAPB or PTPIP51 reduce mitochondrial and increase cytosolic Ca2+ levels following IP3-receptor-mediated Ca2+ release (PMID:28132811) Transfection of VAPB or PTPIP51 both induced significant increases in mitochondrial and corresponding decreases in cytosolic Ca2+ levels in these experiments. These results complement previous studies that show that siRNA knockdown
- Ca2+_ion_cell: level 1 if (path_0_sa487 = 1 or path_0_sa494 = 1 or path_0_sa583 = 1) and path_0_sa163 = 1; otherwise 0
   inputs: Ca2+_ion_endoplasmic_space_reticulum (activates), TMBIM6 (activates), RYR1 (activates), ITPR_endoplasmic_space_reticulum (path_0_sa583) (activates)
   PMID 23850759
- viral_space_entry_space_into_space_host_space_cell_phenotype: level 1 if csa30 = 1 or path_1_sa180 = 0 or csa31 = 1 and sa279 = 1; otherwise 0
   inputs: HSPA5-Spike_space_interaction_complex (activates), ACE2,_space_soluble (inhibits), ACE2-SARS-CoV_space_interaction_complex (activates), SARS-CoV_space_infection_phenotype (activates)
   PMID 29887526, PMID 19411314, PMID 19411314
   Human bronchus epithelial cells, BEAS2B, were transfected with the MERS-CoV spike and the membrane proteins evaluated. In this study GRP78 was identified as an additional binding target of the MERS-CoV spike. Further analyses indicated that GRP78 could facilitate MERS-CoV entry into permissive cells by augmenting virus attachment (PMID:29887526). Soluble ACE2 was enzymatically active and partially inhibited virus entry into target cells via sACE2 competition for S protein binding(PMID:19411314). ACE2 is expressed predominantly at the apical surface of human airway epithelia, facilitating SARS-
- DDIT3_rna: level 1 if (path_0_sa65 = 1 or path_0_sa627 = 1) and path_0_sa70 = 1 and path_0_sa104 = 1 and path_0_sa633 = 1; otherwise 0
   inputs: DDIT3_gene (activates), ATF6_nucleus (activates), ATF4 (activates), Persistant_space_ER_space_Stress_phenotype_cell (activates), XBP1 (activates)
   PMID 22802018, PMID 17991856, PMID 26587781
- BAX_phosphorylated: level 1 if (path_0_sa41 = 1 or path_0_sa620 = 1) and path_0_sa126 = 1; otherwise 0
   inputs: BAX_cell (activates), MAPK8_phosphorylated (activates), MAPK14_phosphorylated (activates)
   PMID 18191217, PMID 23430059, PMID 29450140
- hyperoxidation_phenotype: level 1 if path_0_sa625 = 1; otherwise 0
   inputs: ERO1A_endoplasmic_space_reticulum (activates)
   PMID 25387528, PMID 23027870
- viral_space_RNA_space_genome_space_replication_phenotype: level 1 if path_1_sa145 = 1; otherwise 0
   inputs: ACE2 (activates)
   PMID 14647384
   ACE2-transfected 293T cells supported efficient replication of SARS-CoV (PMID:14647384).
- MFN2_rna: level 1 if path_1_sa122 = 1; otherwise 0
   inputs: MFN2_gene (activates)
   PMID 22511781
- MAPK14_phosphorylated: level 1 if path_0_sa42 = 1 and path_0_sa39 = 1; otherwise 0
   inputs: MAPK14 (activates), MAP3K5_phosphorylated (activates)
   PMID 23850759, PMID 12215209
- ACE2_rna: level 1 if sa271 = 0; otherwise 0
   inputs: viral_space_entry_space_into_space_host_space_cell_phenotype (inhibits)
   PMID 14647384, PMID 19411314
   ACE2 is a functional receptor for SARS-CoV. Consistent with the basal replication observed in both infection assays, minor expression of ACE2 on 293T cells was subsequently detected by an anti-ACE2 antibody (PMID:14647384). Additional data indicate that SARS-CoV S protein or SARS virus infection directly downregulates pulmonary ACE2 expression (PMID:19411314).
- endoplasmic_space_reticulum_space_calcium_space_ion_space_homeostasis_phenotype: level 1 if path_1_sa87 = 1 or path_1_sa98 = 1; otherwise 0
   inputs: HSPA5_endoplasmic_space_reticulum (activates), MFN2_endoplasmic_space_reticulum (activates)
   PMID 9388233, PMID 22511781
   BiP (=HSPA5=GRP78) has a dual function, in addition to its chaperone role it is a bona fide ER lumenal Ca2+ storage protein contributing, under resting cell conditions, to around 25% of the store, with a stoichiometry of 1-2 moles of calcium/mole of BiP. Thus, playing an important role in the control of the ER lumenal Ca2+ homeostasis (PMID:9388233). Mfn2 is a regulator of the ER stress response. It is shown that it is selectively up-regulated in response to ER stress, whereas other mitochondrial shaping proteins are not. Furthermore, it is shown that Mfn2 is essential for an appropriate elabo
- ERO1A_cell: level 1 if path_0_sa123 = 1; otherwise 0
   inputs: ERO1A_rna (activates)
   PMID 23850759
- MAP3K5_phosphorylated: level 1 if (path_0_csa6 = 1 or path_0_sa119 = 1) and path_0_sa38 = 1; otherwise 0
   inputs: MAP3K5 (activates), TRAF2:ERN1_complex (activates), TRAF2 (activates)
   PMID 23850759
- ATF4: level 1 if path_0_sa106 = 1; otherwise 0
   inputs: ATF4_rna (activates)
   PMID 23850759
- retrograde_space_transport_space_from_space_ER_space_to_space_cytosol_phenotype: level 1 if path_0_csa21 = 1 or path_0_sa3 = 1; otherwise 0
   inputs: EIF2AK3:EIF2AK3_complex (activates), ATF6_endoplasmic_space_reticulum (activates)
   PMID 30773986, PMID 23850759, PMID 12847084, PMID 17991856, PMID 26587781, PMID 18360008
- DNAJC3_rna: level 1 if path_0_sa516 = 1 and path_0_sa65 = 1; otherwise 0
   inputs: DNAJC3_gene (activates), ATF6_nucleus (activates)
   PMID 12601012, PMID 18360008
- SIGMAR1_mitochondria-associated_space_endoplasmic_space_reticulum_space_membrane: level 1 if (path_1_sa69 = 1 or path_1_sa60 = 1) and path_1_csa13 = 1; otherwise 0
   inputs: SIGMAR1:HSPA5_complex (activates), ER_space_stress_phenotype (activates), Ca2+space_ER_space_depletion_phenotype (activates)
   PMID 30590907, PMID 17981125, PMID 25704011
   Under continuous ER Ca2+ depletion, Sig-1R was triggered to dissociate from BiP to bind IP3R3 (=ITPR3) and redistribute from MAM to the entire ER network (PMID:17981125). When ER is under stress or when ER Ca2+ is depleted, SigR1 switches its interacting partner from BiP (=HSPA5=GRP78) to IP3R (=ITPR3). This process protects IP3R from degradation, resulting in restoration of Ca2+ transfer from the ER to mitochondria.(PMID:30590907)
- XBP1_rna: level 1 if (path_0_sa65 = 1 or path_0_csa6 = 1 or path_0_csa51 = 1 or path_0_csa50 = 1) and path_0_sa28 = 1; otherwise 0
   inputs: XBP1_gene (activates), ATF6_nucleus (activates), TRAF2:ERN1_complex (activates), ERN1:BBC3_complex (activates), ERN1:BCL2L11_complex (activates)
   PMID 26587781, PMID 23430059
- BCL2_rna: level 1 if path_0_sa55 = 1 and path_0_sa46 = 0; otherwise 0
   inputs: BCL2_gene (activates), DDIT3_phosphorylated (inhibits)
   PMID 30662442, PMID 23850759
- mitochondrion-endoplasmic_space_reticulum_space_membrane_space_tethering_space__phenotype: level 1 if path_1_csa5 = 1 or path_1_csa17 = 1 or path_1_csa4 = 1 or path_1_csa1 = 1 or path_1_sa3 = 1; otherwise 0
   inputs: VAPB:RMDN3_complex (activates), MFN2:MFN2_complex (activates), MFN1:MFN2_complex (activates), FIS1:BCAP31_complex (activates), PACS2_endoplasmic_space_reticulum (activates)
   PMID 30590907, PMID 28132811, PMID 30590907, PMID 29491369, PMID 19052620, PMID 30590907
   MFN2 regulates shape of the ER and tethers it to mitochondria, by engaging in homo- and hetero-complexes comprising MFN2 at the ER and MFN2 or MFN1 on mitochondria (PMID:19052620). MFN2 regulates shape of the ER and tethers it to mitochondria, by engaging in homo- and hetero-complexes comprising MFN2 at the ER and MFN2 or MFN1 on mitochondria (PMID:19052620). The ER-resident protein BAP31 (B-cell receptor-associated protein 31), the mitochondrial fission protein FIS1 (fission 1 homolog) and the phosphofurin acidic cluster sorting protein-2 (PACS-2) are MAM connectors involved in the induction
- Translation_space_initiation_phenotype: level 1 if path_0_csa8 = 1; otherwise 0
   inputs: Ternary_space_Complex_complex (activates)
   PMID 23850759
- UPR_phenotype: level 1 if path_0_csa21 = 1 or path_0_csa6 = 1 or path_0_sa627 = 1 or path_0_sa336 = 1 or path_0_sa57 = 1; otherwise 0
   inputs: EIF2AK3:EIF2AK3_complex (activates), TRAF2:ERN1_complex (activates), XBP1 (activates), accumulation_space_of_space_misfolded_space_protein_space_in_space_ER_phenotype (activates), ATF6_Golgi_space_apparatus (activates)
   PMID 23850759, PMID 23850759, PMID 23850759, PMID 26587781, PMID 23430059, PMID 23850759
- mitochondrial_space_fission_phenotype: level 1 if path_1_sa3 = 0; otherwise 0
   inputs: PACS2_endoplasmic_space_reticulum (inhibits)
   PMID 15692567
   PACS-2 controls the apposition of mitochondria with the ER, as depletion of PACS-2 causes BAP31-dependent mitochondria fragmentation and uncoupling from the ER. PACS-2 depletion induced mitochondria fragmentation by promoting mitochondria fission rather than by inhibiting fusion (PMID:15692567).
- MAPK8_phosphorylated: level 1 if (path_0_sa145 = 1 or path_0_sa39 = 1) and path_0_sa40 = 1; otherwise 0
   inputs: MAPK8 (activates), MAP3K4_phosphorylated (activates), MAP3K5_phosphorylated (activates)
   PMID 23850759, PMID 26587781, PMID 18191217
- mitochondria_space_fragmentation_phenotype: level 1 if path_1_sa169 = 1; otherwise 0
   inputs: mitochondrial_space_fission_phenotype (activates)
   PMID 15692567
   PACS-2 controls the apposition of mitochondria with the ER, as depletion of PACS-2 causes BAP31-dependent mitochondria fragmentation and uncoupling from the ER. PACS-2 depletion induced mitochondria fragmentation by promoting mitochondria fission rather than by inhibiting fusion (PMID:15692567).
- release_space_of_space_ER_space_Ca2+_phenotype: level 1 if path_0_sa127 = 1; otherwise 0
   inputs: BAX_phosphorylated (activates)
   PMID 23850759, PMID 23430059
- MFN2_endoplasmic_space_reticulum: level 1 if path_1_sa148 = 1 and path_1_sa69 = 1; otherwise 0
   inputs: MFN2_rna (activates), ER_space_stress_phenotype (activates)
   PMID 22511781
   Time course studies analyzing the expression of Mfn2 and known ER stress proteins were performed in MEFs (mouse embryonic fibroblasts) treated with TG (thapsigargin). Mfn2 up-regulation occurred in the late phase of ER stress (8 h) and was accompanied by increases in CHOP (=DDIT3), Grp94 (=HSP90B1), Grp78 (=HSPA5), GADD34 (=PPP1R15A), and p58IPK (=DNAJC3) expression. (PMID:22511781). Induction of ER stress with either thapsigargin or tunicamycin in mouse embryonic fibroblasts leads to up-regulation of Mfn2 mRNA and protein levels with no change in the expression of the mitochondrial shaping fa
- BCL2L11_phosphorylated: level 1 if path_0_sa433 = 1 and path_0_sa41 = 1; otherwise 0
   inputs: BCL2L11_cell (activates), MAPK8_phosphorylated (activates)
   PMID 23850759
- ITPR_endoplasmic_space_reticulum (path_0_sa583): level 1 if (path_0_sa487 = 1 or path_0_sa625 = 1) and path_0_sa582 = 1; otherwise 0
   inputs: ITPR_endoplasmic_space_reticulum (path_0_sa582) (activates), TMBIM6 (activates), ERO1A_endoplasmic_space_reticulum (activates)
   PMID 23850759, PMID 23430059
- BCL2L11_cell: level 1 if path_0_sa434 = 1 and path_0_sa603 = 1; otherwise 0
   inputs: BCL2L11_phosphorylated (activates), PPP2CA (activates)
   PMID 23850759, PMID 23430059
- Ca2+_ion_mitochondrial_space_matrix: level 1 if path_1_sa63 = 1 and path_1_csa6 = 1; otherwise 0
   inputs: Ca2+_ion_mitochondrion (activates), Mitochondrial_space_calcium_space_uniporter_space_complex_complex (activates)
   PMID 24231807
   The mitochondrial calcium uniporter is a highly selective channel that moves calcium ions across mitochondrial inner membrane (PMID:24231807).

This is 948 (SBML model, repository marinaEM/Hipathia_IFN1_Renin-Angiotensin_analysis).

Organism: Homo sapiens (part 3 of 3)